Organism: Streptococcus thermophilus (strain ATCC BAA-491 / LMD-9)

Sub-pathway: L-valine from pyruvate
Step 2 of 4: Ketol-acid reductoisomerase (NADP(+)), gene ilvC (STER_1848), UniProt Q03IJ9, EC 1.1.1.86
  (2R)-2,3-dihydroxy-3-methylbutanoate + NADP(+) = (2S)-2-acetolactate + NADPH + H(+) [RHEA:22068]
  (2R,3R)-2,3-dihydroxy-3-methylpentanoate + NADP(+) = (S)-2-ethyl-2-hydroxy-3-oxobutanoate + NADPH + H(+) [RHEA:13493]
  Cofactors: Mg(2+)
  Function: Involved in the biosynthesis of branched-chain amino acids (BCAA). Catalyzes an alkyl-migration followed by a ketol-acid reduction of (S)-2-acetolactate (S2AL) to yield (R)-2,3-dihydroxy-isovalerate. In the isomerase reaction, S2AL is rearranged via a Mg-dependent methyl migration to produce 3-hydroxy-3-methyl-2-ketobutyrate (HMKB). In the reductase reaction, this 2-ketoacid undergoes a metal-dependent reduction by NADPH to yield (R)-2,3-dihydroxy-isovalerate.
  Evidence for the pathway: by sequence model

Pathway: L-valine biosynthesis (amino-acid biosynthesis) in Streptococcus thermophilus (strain ATCC BAA-491 / LMD-9).
